CDH9: innate immunity interactions
Curated in InnateDB. Organism: Homo sapiens.

- CDH9 interacts with ELAVL1 (physical association; CDH9 rna). anti bait coimmunoprecipitation, epithelial cell, cervical cancer cell line, PMID 19322201